Regulator: ERG (ETS transcription factor ERG)
Species: Homo sapiens
Database: CollecTRI2
Regulator class: DNA-binding transcription factor
Content: signed links from curated resources and from text mining of abstracts (ExTRI2); counts in brackets are statements of an increase or a decrease

Activated targets (137):
- ADAMTS1 (ADAM metallopeptidase with thrombospondin type 1 motif 1): ExTRI2, TRRUST, SIGNOR (4 up, 0 down); PMID 19396168
- AKR1C3 (aldo-keto reductase family 1 member C3): ExTRI2 (3 up, 0 down); PMID 25754347, 27119752
- AMACR (alpha-methylacyl-CoA racemase): ExTRI2; PMID 29277318
- ANPEP (alanyl aminopeptidase, membrane): ExTRI2; PMID 14507917
- APEX1 (apurinic/apyrimidinic endodeoxyribonuclease 1): ExTRI2; PMID 28467610
- APLNR (apelin receptor): ExTRI2; PMID 25062690
- ARPC1B (actin related protein 2/3 complex subunit 1B): ExTRI2; PMID 35163398
- ATXN1 (ataxin 1): ExTRI2; PMID 25139621
- BGN (biglycan): ExTRI2; PMID 8823598, 23393390
- BSG (basigin (Ok blood group)): ExTRI2 (2 up, 0 down); PMID 23948277
- CCND1 (cyclin D1): ExTRI2; PMID 21242973, 33044755
- CD24 (CD24 molecule): ExTRI2 (4 up, 0 down); PMID 33485866, 24504051
- CD44 (CD44 molecule (IN blood group)): ExTRI2; PMID 24504051, 10779324
- CDH5 (cadherin 5): ExTRI2, TRRUST, TFactS, GOA, SIGNOR, NTNU Curated, DoRothEA_A (12 up, 1 down); PMID 19359602, 18195090, 22235125, 20030844, 25584796, 26549479, 32028818, 33435713
- CDK5R1 (cyclin dependent kinase 5 regulatory subunit 1): ExTRI2; PMID 14673209
- CDKN1A (cyclin dependent kinase inhibitor 1A): ExTRI2; PMID 31303963
- CDON (cell adhesion associated, oncogene regulated): ExTRI2; PMID 26799514
- CEACAM1 (CEA cell adhesion molecule 1): ExTRI2; PMID 32150281
- CFL1 (cofilin 1): ExTRI2; PMID 25344575
- CHGA (chromogranin A): ExTRI2; PMID 27342909
- CLDN1 (claudin 1): ExTRI2 (2 up, 0 down); PMID 31745645
- CLDN5 (claudin 5): ExTRI2, GOA, SIGNOR, NTNU Curated (5 up, 1 down); PMID 22235125, 31271645, 30892142
- COL11A2 (collagen type XI alpha 2 chain): ExTRI2, TFactS, NTNU Curated (6 up, 0 down); PMID 12554743
- COL1A1 (collagen type I alpha 1 chain): ExTRI2; PMID 30201302
- CRISP3 (cysteine rich secretory protein 3): ExTRI2, TRRUST, NTNU Curated (2 up, 2 down); PMID 21814574, 23196798
- CTNNB1 (catenin beta 1): ExTRI2 (3 up, 0 down); PMID 25584796, 23913826, 37537199
- CXCR4 (C-X-C motif chemokine receptor 4): ExTRI2, TRRUST, SIGNOR, NTNU Curated (14 up, 0 down); PMID 19396168, 23918819, 20563261, 25884570
- CYP24A1 (cytochrome P450 family 24 subfamily A member 1): ExTRI2; PMID 24926821
- DCLK1 (doublecortin like kinase 1): ExTRI2; PMID 26990456
- DLL4 (delta like canonical Notch ligand 4): ExTRI2 (4 up, 0 down); PMID 28695891, 28536097, 30892142
- DNAJB1 (DnaJ heat shock protein family (Hsp40) member B1): ExTRI2; PMID 11778695
- DUX4 (double homeobox 4): ExTRI2; PMID 27265895
- EBF1 (EBF transcription factor 1): ExTRI2; PMID 32541654
- EDN1 (endothelin 1): ExTRI2; PMID 30201302
- EGR1 (early growth response 1): ExTRI2; PMID 9879656
- ENG (endoglin): ExTRI2, TRRUST, SIGNOR, NTNU Curated, DoRothEA_A (5 up, 0 down); PMID 22235125, 19359602, 16484587, 20030844
- EPB41L4B (erythrocyte membrane protein band 4.1 like 4B): TRRUST, SIGNOR (3 up, 0 down); PMID 20860828
- ERG (ETS transcription factor ERG): TRRUST, SIGNOR, NTNU Curated (4 up, 0 down); PMID 21536859
- ESRRA (estrogen related receptor alpha): ExTRI2; PMID 30042415
- ETS1 (ETS proto-oncogene 1, transcription factor): ExTRI2; PMID 29773901, 25630658
- EZH2 (enhancer of zeste 2 polycomb repressive complex 2 subunit): ExTRI2, SIGNOR (5 up, 0 down); PMID 25277175, 20479932, 36595681, 20478527
- FASN (fatty acid synthase): ExTRI2; PMID 38112617
- FOS (Fos proto-oncogene, AP-1 transcription factor subunit): ExTRI2; PMID 9879656
- FZD4 (frizzled class receptor 4): ExTRI2, GEREDB; PMID 20713528, 30051493
- FZD8 (frizzled class receptor 8): ExTRI2 (2 up, 0 down); PMID 30051493
- GATA2 (GATA binding protein 2): ExTRI2, NTNU Curated; PMID 21245161, 31296150
- GFI1 (growth factor independent 1 transcriptional repressor): ExTRI2, NTNU Curated; PMID 20516218
- GHR (growth hormone receptor): ExTRI2; PMID 36562110
- GLO1 (glyoxalase I): ExTRI2; PMID 28929505
- GP1BA (glycoprotein Ib platelet subunit alpha): ExTRI2; PMID 16140924
- GPR34 (G protein-coupled receptor 34): ExTRI2; PMID 25062690
- HES1 (hes family bHLH transcription factor 1): ExTRI2; PMID 33669024
- HEY2 (hes related family bHLH transcription factor with YRPW motif 2): ExTRI2; PMID 32065070
- HHEX (hematopoietically expressed homeobox): ExTRI2; PMID 20676125
- HLX (H2.0 like homeobox): ExTRI2 (2 up, 0 down); PMID 28536097, 38091230
- HNF4A (hepatocyte nuclear factor 4 alpha): ExTRI2; PMID 23913826
- HOOK3 (hook microtubule tethering protein 3): ExTRI2; PMID 26230842
- HSD3B2 (hydroxy-delta-5-steroid dehydrogenase, 3 beta- and steroid delta-isomerase 2): ExTRI2; PMID 29803408
- HSPA8 (heat shock protein family A (Hsp70) member 8): ExTRI2; PMID 8823598
- HSPD1 (heat shock protein family D (Hsp60) member 1): ExTRI2; PMID 11778695
- ICAM2 (intercellular adhesion molecule 2): ExTRI2, TRRUST, SIGNOR, NTNU Curated, DoRothEA_A (9 up, 0 down); PMID 10574717, 19359602, 37759298, 11719371
- ID2 (inhibitor of DNA binding 2): ExTRI2; PMID 12447693
- IGF1 (insulin like growth factor 1): NTNU Curated; PMID 18648544
- IGF1R (insulin like growth factor 1 receptor): ExTRI2; PMID 25906745, 27285981
- IKZF2 (IKAROS family zinc finger 2): ExTRI2; PMID 26799514
- IL3RA (interleukin 3 receptor subunit alpha): ExTRI2; PMID 31850234
- IL6 (interleukin 6): ExTRI2; PMID 27012192
- IL9 (interleukin 9): ExTRI2 (3 up, 0 down); PMID 36637217
- ITGA10 (integrin subunit alpha 10): ExTRI2; PMID 24504051
- ITGA2B (integrin subunit alpha 2b): ExTRI2 (2 up, 0 down); PMID 24504051, 16140924
- ITGB3 (integrin subunit beta 3): ExTRI2; PMID 24504051
- ITGB5 (integrin subunit beta 5): ExTRI2; PMID 24504051
- KCNH2 (potassium voltage-gated channel subfamily H member 2): ExTRI2 (2 up, 0 down); PMID 34634443, 32172531, 25684549, 12736144, 30687112
- KCNN2 (potassium calcium-activated channel subfamily N member 2): ExTRI2, TRRUST; PMID 23185447
- KDR (kinase insert domain receptor): GEREDB; PMID 19244281
- KLK2 (kallikrein related peptidase 2): ExTRI2; PMID 32628300
- LEF1 (lymphoid enhancer binding factor 1): ExTRI2, Pavlidis2021 (5 up, 0 down); PMID 23913826, 23027626
- LIG4 (DNA ligase 4): ExTRI2 (2 up, 0 down); PMID 26134445
- LINC00607 (long independently transcribed non-coding RNA 607): ExTRI2; PMID 36700983
- LINC00920 (long independently transcribed non-coding RNA 920): ExTRI2 (2 up, 0 down); PMID 32646965
- MAP4K4 (mitogen-activated protein kinase kinase kinase kinase 4): ExTRI2; PMID 30901730
- MIR125B2 (microRNA 125b-2): ExTRI2; PMID 28415578
- MIR200A (microRNA 200a): ExTRI2; PMID 27191272
- MIR200B (microRNA 200b): ExTRI2; PMID 27191272
- MMP1 (matrix metallopeptidase 1): ExTRI2, NTNU Curated (2 up, 0 down); PMID 8957070
- MMP13 (matrix metallopeptidase 13): NTNU Curated (3 up, 0 down); PMID 8957070, 9334186
- MMP7 (matrix metallopeptidase 7): ExTRI2; PMID 25239421
- MMP9 (matrix metallopeptidase 9): ExTRI2, DoRothEA_A (3 up, 0 down); PMID 23708657, 28004109, 33044755, 27899403
- MTOR (mechanistic target of rapamycin kinase): ExTRI2; PMID 22886792
- MYC (MYC proto-oncogene, bHLH transcription factor): ExTRI2, SIGNOR, GEREDB (4 up, 0 down); PMID 25277175, 20820186, 18542058
- NCOA2 (nuclear receptor coactivator 2): ExTRI2 (2 up, 0 down); PMID 26799514
- NPY (neuropeptide Y): ExTRI2; PMID 23390522
- NR4A1 (nuclear receptor subfamily 4 group A member 1): ExTRI2; PMID 31146003
- PAX5 (paired box 5): ExTRI2; PMID 32541654
- PCAT5 (prostate cancer associated transcript 5): ExTRI2; PMID 26282172
- PIM1 (Pim-1 proto-oncogene, serine/threonine kinase): ExTRI2, TRRUST, SIGNOR, NTNU Curated (10 up, 0 down); PMID 22140532, 33932111, 28123608
- PLA2G7 (phospholipase A2 group VII): ExTRI2; PMID 22202492, 21281786
- PLXNA2 (plexin A2): ExTRI2 (3 up, 0 down); PMID 23708657
- PRKG1 (protein kinase cGMP-dependent 1): ExTRI2; PMID 30718921
- PTGER2 (prostaglandin E receptor 2): ExTRI2; PMID 27012192
- PTGER3 (prostaglandin E receptor 3): ExTRI2; PMID 27012192
- PTGS2 (prostaglandin-endoperoxide synthase 2): ExTRI2; PMID 11778695
- PTHLH (parathyroid hormone like hormone): ExTRI2; PMID 26097038
- RAC1 (Rac family small GTPase 1): ExTRI2; PMID 21628409
- RBM3 (RNA binding motif protein 3): ExTRI2; PMID 24380696
- RHOJ (ras homolog family member J): ExTRI2, NTNU Curated (3 up, 0 down); PMID 21628409, 32302585
- SEC14L1 (SEC14 like lipid binding 1): ExTRI2; PMID 25701228
- SNAI1 (snail family transcriptional repressor 1): ExTRI2, NTNU Curated (2 up, 0 down); PMID 22932696, 23027626
- SNAI2 (snail family transcriptional repressor 2): ExTRI2, NTNU Curated (2 up, 1 down); PMID 22932696, 34792282, 34222223
- SNW1 (SNW domain containing 1): ExTRI2; PMID 31043167
- SOD1 (superoxide dismutase 1): ExTRI2; PMID 35508713
- SOD2 (superoxide dismutase 2): ExTRI2; PMID 11778695
- SOX9 (SRY-box transcription factor 9): ExTRI2 (3 up, 1 down); PMID 23426182, 27798103, 26030748
- SPARC (secreted protein acidic and cysteine rich): ExTRI2; PMID 11719371
- SPDEF (SAM pointed domain containing ETS transcription factor): ExTRI2; PMID 31612022
- SPP1 (secreted phosphoprotein 1): ExTRI2, TRRUST, SIGNOR, NTNU Curated (8 up, 0 down); PMID 21669963, 23093599, 25239421
- TACSTD2 (tumor associated calcium signal transducer 2): ExTRI2; PMID 22562244
- TDRD1 (tudor domain containing 1): ExTRI2, TRRUST, SIGNOR, NTNU Curated (13 up, 1 down); PMID 23319146, 23555854, 22904677, 27272765
- TEK (TEK receptor tyrosine kinase): ExTRI2 (2 up, 0 down); PMID 36798267, 37317853
- TLR4 (toll like receptor 4): ExTRI2 (2 up, 0 down); PMID 8823598, 33554122
- TNIK (TRAF2 and NCK interacting kinase): ExTRI2 (2 up, 0 down); PMID 30901730
- TRAF2 (TNF receptor associated factor 2): ExTRI2; PMID 30901730
- TRIM25 (tripartite motif containing 25): ExTRI2 (2 up, 0 down); PMID 27626314
- TXN (thioredoxin): ExTRI2; PMID 35508713
- VIM (vimentin): ExTRI2, TRRUST, TFactS, SIGNOR, NTNU Curated, DoRothEA_A (6 up, 0 down); PMID 8895512
- VN1R1 (vomeronasal 1 receptor 1): ExTRI2; PMID 26799514
- VWF (von Willebrand factor): ExTRI2, TRRUST, TFactS, SIGNOR, NTNU Curated, DoRothEA_A (16 up, 1 down); PMID 22235125, 19359602, 9444957, 20980682, 29571895, 33107067, 20030844, 11719371 and 1 more
- WDR55 (WD repeat domain 55): ExTRI2; PMID 35453530
- WNT1 (Wnt family member 1): GOA, SIGNOR, Pavlidis2021 (4 up, 0 down); PMID 23913826
- WNT11 (Wnt family member 11): ExTRI2, TRRUST, SIGNOR, NTNU Curated, Pavlidis2021 (6 up, 0 down); PMID 21242973, 23913826
- WNT2 (Wnt family member 2): ExTRI2, NTNU Curated, Pavlidis2021; PMID 21242973, 23913826
- WNT3 (Wnt family member 3): Pavlidis2021; PMID 23913826
- WNT3A (Wnt family member 3A): GOA, SIGNOR (3 up, 0 down); PMID 23913826
- YAP1 (Yes1 associated transcriptional regulator): ExTRI2 (4 up, 1 down); PMID 27109047, 26058078
- ZEB1 (zinc finger E-box binding homeobox 1): ExTRI2, TRRUST (2 up, 0 down); PMID 21747944, 24186205
- ZEB2 (zinc finger E-box binding homeobox 2): ExTRI2; PMID 21747944
- ZNF417 (zinc finger protein 417): ExTRI2; PMID 26799514

Repressed targets (69):
- ACAT1 (acetyl-CoA acetyltransferase 1): ExTRI2; PMID 24311408
- ACP3 (acid phosphatase 3): ExTRI2; PMID 37892063
- ADRA2A (adrenoceptor alpha 2A): ExTRI2; PMID 25933120
- AKT1 (AKT serine/threonine kinase 1): ExTRI2; PMID 32015092
- ANXA2 (annexin A2): ExTRI2 (1 up, 3 down); PMID 25344575
- AR (androgen receptor): ExTRI2, GEREDB (2 up, 5 down); PMID 20478527, 21791629, 22080055, 24445296, 23512661, 22531786, 23817021
- ATAD1 (ATPase family AAA domain containing 1): ExTRI2 (0 up, 2 down); PMID 36362897
- AZGP1 (alpha-2-glycoprotein 1, zinc-binding): ExTRI2; PMID 26383228
- BAP1 (BRCA1 associated deubiquitinase 1): ExTRI2; PMID 31903168
- BCAR1 (BCAR1 scaffold protein, Cas family member): ExTRI2; PMID 29304771
- BCL2L11 (BCL2 like 11): ExTRI2; PMID 28436588
- CDC42 (cell division cycle 42): ExTRI2 (1 up, 1 down); PMID 21628409, 25344575
- CDH1 (cadherin 1): ExTRI2 (0 up, 3 down); PMID 20713528, 21747944
- CDKN2A (cyclin dependent kinase inhibitor 2A): ExTRI2, HTRI (1 up, 2 down); PMID 19340300, 27444279
- CEBPA (CCAAT enhancer binding protein alpha): ExTRI2; PMID 30430607
- CHEK1 (checkpoint kinase 1): ExTRI2; PMID 25653093
- CHEK2 (checkpoint kinase 2): ExTRI2 (0 up, 2 down); PMID 32317175
- COL2A1 (collagen type II alpha 1 chain): ExTRI2; PMID 26542169
- CTAG1A (cancer/testis antigen 1A): ExTRI2 (2 up, 1 down); PMID 24789172
- CXCL8 (C-X-C motif chemokine ligand 8): ExTRI2, TRRUST, SIGNOR, NTNU Curated (0 up, 12 down); PMID 19359602, 22235125, 20966395, 22337883
- DLX1 (distal-less homeobox 1): ExTRI2 (2 up, 1 down); PMID 34493733
- EPB41L3 (erythrocyte membrane protein band 4.1 like 3): ExTRI2, TRRUST, SIGNOR (0 up, 5 down); PMID 20860828
- FGF2 (fibroblast growth factor 2): TRRUST, DoRothEA_A (0 up, 2 down); PMID 12137767
- FLT1 (fms related receptor tyrosine kinase 1): ExTRI2; PMID 25894226
- FOLH1 (folate hydrolase 1): ExTRI2; PMID 21731703
- FOXA1 (forkhead box A1): ExTRI2 (0 up, 2 down); PMID 29029032
- FOXP2 (forkhead box P2): ExTRI2; PMID 23559350
- GFI1B (growth factor independent 1B transcriptional repressor): ExTRI2; PMID 29765516
- GGH (gamma-glutamyl hydrolase): ExTRI2; PMID 28146062
- GYPA (glycophorin A (MNS blood group)): ExTRI2; PMID 29765516
- HNRNPA1 (heterogeneous nuclear ribonucleoprotein A1): ExTRI2; PMID 32417965
- ICAM1 (intercellular adhesion molecule 1): ExTRI2, TRRUST, SIGNOR, NTNU Curated, DoRothEA_A (0 up, 15 down); PMID 22235125, 20966395, 22337883
- IFNA1 (interferon alpha 1): ExTRI2; PMID 28248553
- ILK (integrin linked kinase): ExTRI2, TRRUST (2 up, 1 down); PMID 23027626
- ING3 (inhibitor of growth family member 3): ExTRI2; PMID 26803516
- IRS2 (insulin receptor substrate 2): ExTRI2 (0 up, 3 down); PMID 32015092
- ITGB1 (integrin subunit beta 1): ExTRI2 (0 up, 2 down); PMID 20713528
- JAG1 (jagged canonical Notch ligand 1): ExTRI2; PMID 28695891
- JUP (junction plakoglobin): ExTRI2; PMID 33533127
- LDB1 (LIM domain binding 1): ExTRI2; PMID 36595681
- MIR1271 (microRNA 1271): ExTRI2; PMID 28551819
- MIR148A (microRNA 148a): ExTRI2; PMID 20841507
- MIR200C (microRNA 200c): ExTRI2 (0 up, 2 down); PMID 24186205, 24646496
- MIR221 (microRNA 221): ExTRI2 (0 up, 2 down); PMID 21378318
- MIR449A (microRNA 449a): ExTRI2; PMID 26988912
- MMP3 (matrix metallopeptidase 3): ExTRI2, HTRI, NTNU Curated, DoRothEA_A (4 up, 4 down); PMID 8957070, 9334186
- MX1 (MX dynamin like GTPase 1): ExTRI2; PMID 19297326
- NBN (nibrin): ExTRI2; PMID 24510842
- NKX3-1 (NK3 homeobox 1): ExTRI2, SIGNOR (0 up, 4 down); PMID 25277175, 20479932, 25780911
- OSMR (oncostatin M receptor): ExTRI2; PMID 32736577
- PLAG1 (PLAG1 zinc finger): ExTRI2 (1 up, 1 down); PMID 25754347, 18542058
- PRL (prolactin): ExTRI2; PMID 11390839, 10221769
- PTEN (phosphatase and tensin homolog): ExTRI2 (1 up, 7 down); PMID 29113189, 26178158, 19396168, 23545904, 27562498, 24762546
- PTPN12 (protein tyrosine phosphatase non-receptor type 12): ExTRI2; PMID 31606028
- RELA (RELA proto-oncogene, NF-kB subunit): ExTRI2; PMID 22337883
- RHOA (ras homolog family member A): ExTRI2 (1 up, 2 down); PMID 11719371, 25344575, 21628409
- RUNX1 (RUNX family transcription factor 1): ExTRI2, NTNU Curated (2 up, 1 down); PMID 22983443, 21245161, 27851970
- RUNX1T1 (RUNX1 partner transcriptional co-repressor 1): ExTRI2 (1 up, 1 down); PMID 27851970, 22983443
- SELE (selectin E): ExTRI2 (1 up, 5 down); PMID 37930129
- SIRT1 (sirtuin 1): ExTRI2 (1 up, 1 down); PMID 26988912
- SLC45A3 (solute carrier family 45 member 3): ExTRI2 (0 up, 2 down); PMID 22821757, 18542058, 36579559
- SMAD3 (SMAD family member 3): ExTRI2; PMID 29026072
- SPINK1 (serine peptidase inhibitor Kazal type 1): ExTRI2 (2 up, 5 down); PMID 30051483, 26725250, 19040532, 23843146
- TFF3 (trefoil factor 3): ExTRI2, TRRUST, NTNU Curated (0 up, 2 down); PMID 21170267, 23856515
- TJP1 (tight junction protein 1): ExTRI2; PMID 28430012
- TMPRSS2 (transmembrane serine protease 2): ExTRI2, TRRUST, GEREDB, Pavlidis2021, DoRothEA_A (2 up, 2 down); PMID 24418414, 20563261, 23913826, 30042415, 19597533, 24445296, 23512661, 18165275 and 3 more
- TP53 (tumor protein p53): ExTRI2 (1 up, 1 down); PMID 32674955, 26988912
- VCL (vinculin): ExTRI2; PMID 22531786
- WWC2 (WW and C2 domain containing 2): ExTRI2 (0 up, 2 down); PMID 31541369

Targets with no sign in the literature, given a positive sign by the database's default rules (64):
- ATP8A2 (ATPase phospholipid transporting 8A2): ExTRI2; PMID 22904677
- BIRC3 (baculoviral IAP repeat containing 3): ExTRI2; PMID 22337883
- CACNA1D (calcium voltage-gated channel subunit alpha1 D): ExTRI2; PMID 26692910, 24054868, 22904677
- CBR1 (carbonyl reductase 1): ExTRI2; PMID 21178489
- CCNB1 (cyclin B1): NTNU Curated; PMID 22140532
- DYRK1A (dual specificity tyrosine phosphorylation regulated kinase 1A): ExTRI2; PMID 9048932
- ECRG4 (ECRG4 augurin precursor): ExTRI2; PMID 23185447
- EGFL7 (EGF like domain multiple 7): ExTRI2, NTNU Curated; PMID 20808444
- EIF2A (eukaryotic translation initiation factor 2A): ExTRI2; PMID 28439080
- EWSR1 (EWS RNA binding protein 1): ExTRI2; PMID 15782166
- FKBP10 (FKBP prolyl isomerase 10): ExTRI2; PMID 22904677
- FLI1 (Fli-1 proto-oncogene, ETS transcription factor): ExTRI2; PMID 10704859
- FZD1 (frizzled class receptor 1): ExTRI2; PMID 30051493
- FZD7 (frizzled class receptor 7): ExTRI2; PMID 21242973
- GATA4 (GATA binding protein 4): ExTRI2, NTNU Curated; PMID 22056786
- GEMIN4 (gem nuclear organelle associated protein 4): ExTRI2; PMID 32343676
- GLYATL2 (glycine-N-acyltransferase like 2): ExTRI2; PMID 22904677
- GRPR (gastrin releasing peptide receptor): ExTRI2; PMID 26097883, 22904677
- H4C13 (H4 clustered histone 13): TRRUST; PMID 23185447
- HK2 (hexokinase 2): ExTRI2; PMID 31757416
- HLA-DMB (major histocompatibility complex, class II, DM beta): ExTRI2; PMID 22904677
- HMOX1 (heme oxygenase 1): TRRUST, NTNU Curated, DoRothEA_A; PMID 10022513, 16310515
- HPGD (15-hydroxyprostaglandin dehydrogenase): TRRUST; PMID 21178489
- IFNB1 (interferon beta 1): ExTRI2; PMID 28248553
- IL1R2 (interleukin 1 receptor type 2): ExTRI2; PMID 21747944
- KCNH8 (potassium voltage-gated channel subfamily H member 8): ExTRI2; PMID 22904677
- KLK4 (kallikrein related peptidase 4): ExTRI2; PMID 31446281
- KLKP1 (kallikrein pseudogene 1): ExTRI2; PMID 31446281
- KPNA2 (karyopherin subunit alpha 2): ExTRI2; PMID 23887301
- KRT15 (keratin 15): ExTRI2; PMID 36033462
- KRT19 (keratin 19): ExTRI2; PMID 36033462
- LDOC1 (LDOC1 regulator of NFKB signaling): ExTRI2; PMID 23185447
- LMO2 (LIM domain only 2): ExTRI2, NTNU Curated; PMID 20676125
- NEDD9 (neural precursor cell expressed, developmentally down-regulated 9): ExTRI2; PMID 33632899
- NGF (nerve growth factor): ExTRI2; PMID 1363139
- NOS3 (nitric oxide synthase 3): ExTRI2, HTRI, DoRothEA_A; PMID 11013235, 35526071
- NOTCH1 (notch receptor 1): ExTRI2; PMID 24743148
- NPEPPS (aminopeptidase puromycin sensitive): ExTRI2; PMID 34958059
- NR3C1 (nuclear receptor subfamily 3 group C member 1): NTNU Curated; PMID 22869147
- PAX7 (paired box 7): ExTRI2; PMID 28643791
- PDE3B (phosphodiesterase 3B): ExTRI2; PMID 22904677
- PDE4D (phosphodiesterase 4D): ExTRI2; PMID 27683107
- PGK1 (phosphoglycerate kinase 1): ExTRI2; PMID 31757416
- PITX2 (paired like homeodomain 2): ExTRI2; PMID 21803613
- PLA1A (phospholipase A1 member A): ExTRI2; PMID 22904677
- PLAU (plasminogen activator, urokinase): ExTRI2; PMID 21178489
- PLXNB1 (plexin B1): ExTRI2; PMID 28004109
- PPARA (peroxisome proliferator activated receptor alpha): ExTRI2; PMID 25980933
- PRDX3 (peroxiredoxin 3): ExTRI2; PMID 22424448
- PRDX4 (peroxiredoxin 4): ExTRI2; PMID 22424448
- PRG4 (proteoglycan 4): ExTRI2; PMID 26097038
- RUNX2 (RUNX family transcription factor 2): ExTRI2; PMID 25630658
- SCN4B (sodium voltage-gated channel beta subunit 4): ExTRI2; PMID 37826914
- SETDB1 (SET domain bifurcated histone lysine methyltransferase 1): TFactS
- SFRP4 (secreted frizzled related protein 4): ExTRI2; PMID 32677026
- SOX4 (SRY-box transcription factor 4): ExTRI2, TRRUST; PMID 24435928
- SPINT1 (serine peptidase inhibitor, Kunitz type 1): ExTRI2; PMID 21747944
- TAL1 (TAL bHLH transcription factor 1, erythroid differentiation factor): ExTRI2; PMID 16140924
- TGFBR2 (transforming growth factor beta receptor 2): NTNU Curated; PMID 10749119
- TMBIM1 (transmembrane BAX inhibitor motif containing 1): ExTRI2; PMID 22904677
- TMEM45B (transmembrane protein 45B): ExTRI2; PMID 22904677
- USP9X (ubiquitin specific peptidase 9 X-linked): ExTRI2; PMID 31175119
- VPS53 (VPS53 subunit of GARP complex): ExTRI2; PMID 32343676
- WNT9A (Wnt family member 9A): ExTRI2; PMID 21242973
